Organism: Edwardsiella ictaluri (strain 93-146)

Sub-pathway: O-succinyl-L-homoserine from L-homoserine
Step 1 of 1: Homoserine O-succinyltransferase, gene metAS (NT01EI_3543), UniProt C5BF07, EC 2.3.1.46
  L-homoserine + succinyl-CoA = O-succinyl-L-homoserine + CoA [RHEA:22008]
  Location: Cytoplasm
  Function: Transfers a succinyl group from succinyl-CoA to L-homoserine, forming succinyl-L-homoserine.
  Evidence for the pathway: by sequence model

Pathway: L-methionine biosynthesis via de novo pathway (amino-acid biosynthesis) in Edwardsiella ictaluri (strain 93-146).
